Organism: Parabacteroides distasonis (strain ATCC 8503 / DSM 20701 / CIP 104284 / JCM 5825 / NCTC 11152)

Sub-pathway: L-tryptophan from chorismate
Step 3 of 5: N-(5'-phosphoribosyl)anthranilate isomerase, gene trpF (BDI_0587), UniProt A6L9J9, EC 5.3.1.24
  N-(5-phospho-beta-D-ribosyl)anthranilate = 1-(2-carboxyphenylamino)-1-deoxy-D-ribulose 5-phosphate [RHEA:21540]
  Evidence for the pathway: by sequence model
Step 5 of 5: Tryptophan synthase alpha chain, gene trpA (BDI_0586), UniProt A6L9J8, EC 4.2.1.20
  (1S,2R)-1-C-(indol-3-yl)glycerol 3-phosphate + L-serine = D-glyceraldehyde 3-phosphate + L-tryptophan + H2O [RHEA:10532]
  Function: The alpha subunit is responsible for the aldol cleavage of indoleglycerol phosphate to indole and glyceraldehyde 3-phosphate.
  Evidence for the pathway: by sequence model
Step 5 of 5: Tryptophan synthase beta chain, gene trpB (BDI_0592), UniProt A6L9K4, EC 4.2.1.20
  (1S,2R)-1-C-(indol-3-yl)glycerol 3-phosphate + L-serine = D-glyceraldehyde 3-phosphate + L-tryptophan + H2O [RHEA:10532]
  Cofactors: pyridoxal 5'-phosphate
  Evidence for the pathway: by sequence model

Pathway: L-tryptophan biosynthesis (amino-acid biosynthesis) in Parabacteroides distasonis (strain ATCC 8503 / DSM 20701 / CIP 104284 / JCM 5825 / NCTC 11152).
